TRIM62 (tripartite motif containing 62)
Homo sapiens, CollecTRI

Content: signed transcription factor to target gene interactions collected from curated and text-mined resources

Activated targets (1):
- JUN (Jun proto-oncogene, AP-1 transcription factor subunit): GOA; PMID 23077300
